GATD1 (Parkinson disease 7 domain containing 1)
Signalling relations curated in SPIKE. Organism: Homo sapiens.

- Interacts with: PRSS23 (Y2H) [PMID 16169070, 17145710]